MetaCyc pathway class: Apocarotenoid Biosynthesis

ModelSEED biochemistry holds 31 reactions in this class.

Broader classes: C40 Carotenoid Biosynthesis; Tetraterpenoid Biosynthesis; Carotenoid Biosynthesis; Terpenoid Biosynthesis; Secondary Metabolite Biosynthesis

Pathways whose reactions all fall in this class (4):
- bixin biosynthesis (5 reactions)
- crocetin biosynthesis (7 reactions)
- crocetin esters biosynthesis (12 reactions)
- neurosporaxanthin biosynthesis (7 reactions)